Reaction: L-aspartate(1-) (CHEBI:29991) + 2-oxoglutarate(2-) (CHEBI:16810) => L-glutamate(1-) (CHEBI:29985) + oxaloacetate(2-) (CHEBI:16452)

Catalytic residues:
- Asp211 (Asp223 in PDB 1aam chain A, CATH 3.40.640.10): proton shuttle (general acid/base)
- Lys246 (Lys258 in PDB 1aam chain A, CATH 3.40.640.10): proton shuttle (general acid/base)
- Trp130 (Trp142 in PDB 1aam chain A, CATH 3.40.640.10): steric role

Mechanism proposal 1 (rating 3 of 3): The reaction follows a ping-pong mechanism. In the enzyme, PLP is anchored to the protein at Lys258 with its pyridoxal moiety in the reactive bipolar ionic form. In the first step, the cofactor PLP is transferred from Lys 258 to the aspartate alpha amino group. The alpha-amino group of the aspartate attacks the PLP C4' from the front side in a direction perpendicular to the plane of the pyridine ring. The attraction of opposite charges on the substrate N atom and O3' of the coenzyme brings about a 90 degrees rotation of the 2 C-N bonds around C4-C4' which brings Lys258 behind the plane of the pyridine ring and hence Lys258 can be released. Trp 140 sterically constraining the PLP to allow the attack of aspartate.The deprotonation of the alpha-carbon of aspartate gives rise to the quinonoid intermediate, which is stabilised by the electron link of the protonated pyridine ring. Asp223 facilitates the deprotonation by stabilising the positive charge at N1 of PLP with a salt bridge and hence enhancing the electron withdrawing capacity of the amino acid substrate. Lys 258 acts as a base here. Lys258 then protonates C4' from the si side, giving rise to keimine intermediate. It then deprotonates a water molecule to allow its nucleophilic attack on the alpha-carbon. The tetrahedral intermediate dissociates into PMP and oxo-acid product. Subsequent reversal of the reaction steps described occurs except with the carboxyl group of the alpha keto-glutarate acting as the nucleophile leading to the formation of glutamate and the completion of the reaction cycle.
Step 1. 
References: (PMID:2513875); (PMID:6143829); (PMID:1610831)

The enzyme is aspartate transaminase (EC 2.6.1.1), M-CSA entry 777. Reference protein: aspC (P00509) of Escherichia coli (strain K12).
Aspartyl transferase is able to catalyse the PLP dependent transamination reaction between aspartate and 2-oxoglutarate, forming oxaloacetate and glutamate. It is part of the family of PLP dependent amino acid transferase enzymes which have high sequence homology and identical active site organisation, with the only difference being in the amino acid and ketoacid substrates. The enzymes all play key roles in the catabolism of amino acids as the products feed into the Krebs cycle and the Urea cycle.
